KRT19 (Homo sapiens): relations recorded in PhosphoSitePlus

KRT19 has its phosphorylation controlled by AKT1 [PMID 10212274, 16083285, 16554440, 20736484, 21406692, 21983960 and 10 more]; SRC [PMID 18180459, 20562096, 20736484, 21049038, 21253578, 23312004 and 2 more].